Relations of Homo sapiens GLDCP1 in Comparative Toxicogenomics Database, through Pathway Commons

GLDCP1 is affected by N-Nitrosopyrrolidine [PMID 32234424]; aflatoxin B1 [PMID 32234424]; benzo[a]pyrene [PMID 32234424].